sigH regulon
Bacillus subtilis 168, CoryneRegNet 7

Regulator gene: BSU_00980, RNA polymerase sigma-30 factor (sigma(H))

Targets (20):
Operon starting at BSU_03770
  - phrC (BSU_03780), secreted regulator of the activity of phosphatase RapC and competence and sporulation stimulating factor (CSF): site TAGAGGATTTAGCCCTAGAAGTAGCAAAATATTACTATGAACA, experimental (DBTBS), PMID 1702397, 10464187
Operon starting at BSU_25830
  - phrE (BSU_25840), regulator peptide of the activity of phosphatase RapE; skin element: site GTTAGGAGGCAACCTTTTCGATTATAATGGGAAAATAGAGG and TAGAGGATAGTATCATCTGTTTCAAGAAGATGGTATATGCTC, experimental (DBTBS), PMID 11466295
Operon starting at BSU_05010
  - phrI (BSU_05020), ICEBs1 mobile element: secreted regulator of the activity of phosphatase RapI: site ACAAGGAAATTTAATGCTCTCTAATGAATATTATCGTATGAG, experimental (DBTBS), PMID 11466295
Operon starting at BSU_23480
  - spoIIAA (BSU_23470), anti-anti-sigma factor (antagonist of SpoIIAB): site GTCACGGTGAAGGAATTCATTCCGTCGAAATCGAAACACTCATTATCCG, experimental (DBTBS), PMID 2492512, 1905664
- spoVG (BSU_00490), regulator required for spore cortex synthesis (stage V sporulation): site AAAAACGAGCAGGATTTCAGAAAAAATCGTGGAATTGATACACTAAT, experimental (DBTBS), PMID 408013, 116131, 6784117, 6781761, 6269757, 6411929, 6405278, 6414720, 3099284, 3101583, 3277943, 2500529, 11254139
- spoVS (BSU_16980), regulator required for dehydratation of the spore core and assembly of the coat (stage V sporulation): site AAAAGCAGGAATATAGCAACTCCTTAGTGAATATAGTAAAAA, experimental (DBTBS), PMID 7559352
Operon starting at BSU_29780
  - ytxG (BSU_29780), general stress protein: site AAAGCTTATTAAAGGATTTTCTTACATAACGGAGAATAGTATGTATACAG, experimental (DBTBS), PMID 8733232
Operon starting at BSU_25230
  - dnaG (BSU_25210), DNA primase: site CGATGAAGGGATTTTGCACTAAAGCATCGAATAATGTACGACGGAGTGT and GCTTTTATGCAGGAGTTTAATGGAGGGATGGAGAATTACTCTTCTTAATGA, experimental (DBTBS), PMID 1698762
Operon starting at BSU_15280
  - ftsA (BSU_15280), cell-division protein essential for Z-ring assembly: site GATATAAAAGAGGATATACATAGGATATAACGAATATTTTCAATAAACAT, experimental (DBTBS), PMID 1569582, 1624452, 10878122
- hbs (BSU_22790), non-specific DNA-binding protein HBsu: site GAATCAGACTGAACTGTGAAGAAATGATAATAAACGAACTGAATGTATCCTTTTGGG, experimental (DBTBS), PMID 1902464, 1382620, 10231583
- kinA (BSU_13990), sporulation-specific ATP-dependent protein histidine kinase: site TAAGAATAGAAGGAGAATACTCATTTTCTAGCGAATCATACTAGGTAAAAGTC, experimental (DBTBS), PMID 1569009, 2104615
- lytE (BSU_09420), cell wall dl-endopeptidase; phosphatase-associated protein (major autolysin): site AAAAAAAGAGATACATATATATAGAGTTAACATTTGGGGAGGAA, experimental (DBTBS), PMID 9573210
Operon starting at BSU_28030
  - minC (BSU_28000), cell-division regulator (septum placement): site GTAAAAAGGATTTTATCTTTTTTTGACGAAATGAGTATGTTG, experimental (DBTBS), PMID 8459776
Operon starting at BSU_37460
  - phrF (BSU_37470), secreted regulator of the activity of phosphatase RapF: site TTGAAGATTTCGCTATTGATGTGGCAAAATATTATCATGAA, experimental (DBTBS), PMID 11466295
Operon starting at BSU_40300
  - phrG (BSU_40310), secreted regulator of the activity of phosphatase RapG: site TGAAGGAAAAATTGACTGCTGAGCCGAATAGAATATGTGAGG, experimental (DBTBS), PMID 11466295, 12950930
Operon starting at BSU_18910
  - phrK (BSU_18920), secreted regulator of the activity of phosphatase RapK: site CACAGGAAAGACTCATATTAATGGAGAATAAAGTATACGAAG, experimental (DBTBS), PMID 11466295
- spo0A (BSU_24220), response regulator, phosphorylated in response to complex YlbF/YmcA/YaaT: site ATTTTTTTAGAGGGTATATAGCGGTTTTGTCGAATGTAAACATGTAG, experimental (DBTBS), PMID 1569009, 7543482, 11254139
- spo0F (BSU_37130), two-component response regulator of sporulation initiation: site TTATAATTAAAGGAAATAGGAAAATCAAACAGAATACATACAATACTGCTTA, experimental (DBTBS), PMID 1569009, 2430944
- spo0M (BSU_08760), protein involved in the control of the cell cycle as a function of the environment: site AATAATAGGAAAAAAGTATGAATCAAACGAATCTTTTTTCCT, experimental (DBTBS), PMID 9795118
Operon starting at BSU_36660
  - ureA (BSU_36660), urease (gamma subunit): site AACAATTGGAAGGAATTCAGATTTTAATTGTCGAACTAGTCAGACAAG, experimental (DBTBS), PMID 9287005
